The Ca2+ Channel Auxiliary Subunit α2δ Types 1-4 (CCA-α2δ) Family (TC 8.A.18)
============================================================

Transporter Classification Database family. Class 8: Accessory Factors Involved in Transport; subclass 8.A: Auxiliary transport proteins. 6 transport systems.

8.A.18.1.1  Dihydropyridine-sensitive L-type, Ca2+ channel subunit, Cav2.2, α2δ subunit 1, CACNA2D1, NL2A, CCHL2A, MHS3 of 1103 aas and at least 2 TMSs, N- and C-terminal. An N-terminal region (the R-domain) is necessary and sufficient for Cav2.2 regulation (Song et al. 2015). This subunit is regulated at the transcriptional level by microRNA, MiR-183, which thereby regulates nociceptive basal and neuropathic pain (Peng et al. 2017). It is upregulated in the low hydraulic resistance channel (LHRC) along meridians (Song et al. 2021). The Ca2+ channel α2δ-1 auxiliary subunit plays a role in proliferation and migration of human glioblastoma cells (Fernández-Gallardo et al. 2022).
  Example: CACNA2D1 of Homo sapiens (P54289) [Animals]
  Protein: CACNA2D1 (P54289) - Voltage-dependent calcium channel subunit alpha-2/delta-1 - Homo sapiens (Human) - Membrane / Single-pass type I membrane protein
  Structures: 5gjv
  OMIM: 114204
  PMIDs: 1309651, 15489334, 8107964, 16335952, 19159218
  Pfam: PF02743, PF08473, PF00092, PF08399

8.A.18.1.2  Ca2+ channel, α2δ subunit 2, CACNA2D2 (Zhang et al. 2017).
  Example: CACNA2D2 of Homo sapiens (Q9NY47) [Mammals]
  Protein: CACNA2D2 (Q9NY47) - Voltage-dependent calcium channel subunit alpha-2/delta-2 - Homo sapiens (Human) - 1 TMS - Membrane / Single-pass type I membrane protein
  Pfam: PF02743, PF08473, PF00092, PF08399

8.A.18.2.1  Cachd domain-containing protein 1, Cachd1, of 1290 aas and 2 TMSs. Cachd1 interacts with Wnt receptors and regulates neuronal asymmetry in the zebrafish brain (Powell et al. 2024). This protein is 88% identical to the human homolog (TC# 8.A.18.2.2).
  Example: Cachd1 of Danio rerio (Zebrafish) (Brachydanio rerio)
  Protein: cachd1 (E7F5Q0) - VWFA and cache domain-containing protein 1 - Danio rerio (Zebrafish) (Brachydanio rerio) - 2 TMS
  OMIM: 607082
  PMIDs: 9880589, 10766861, 10762351, 9628581, 15489334, 11687876, 15000524, 12555074, 15111129, 19349973

8.A.18.2.2  CACHD1 of 1274 aas and 2 TMSs. CACHD1 is structurally an α2δ-like protein that functionally increases CaV3 calcium current. CACHD1 increases the presence of CaV3.1 (TC# 1.A.1.11.12) at the cell surface, forms complexes with CaV3.1, and causes an increase in channel open probability. In hippocampal neurons, CACHD1 causes increases in neuronal firing, so CACHD1 modulates CaV3 activity (Cottrell et al. 2018).
  Example: CACHD1 of Homo sapiens
  Protein: CACHD1 (Q5VU97) - VWFA and cache domain-containing protein 1 - Homo sapiens (Human) - 2 TMS - Membrane / Single-pass type I membrane protein

8.A.18.3.1  Ca2+ channel, voltage-dependent, α2δ subunit 3, CACNA2D3 of 1091 aas and 2 - 4 TMSs (Baeza-Richer et al. 2015).
  Example: CACNA2D3 of Homo sapiens (Q8IZS8) [Mammals]
  Protein: CACNA2D3 (Q8IZS8) - Voltage-dependent calcium channel subunit alpha-2/delta-3 - Homo sapiens (Human) - 1 TMS - Membrane / Single-pass type I membrane protein
  OMIM: 606399
  PMIDs: 11245980, 12181424, 15489334, 11687876
  Pfam: PF02743, PF00092, PF08399

8.A.18.3.2  Voltage-gated Ca2+ channel α2δ subunit 4, CACNA2D4 (Kerov et al. 2018). The importance of the cache domains in α2δ proteins and the basis for their gabapentinoid selectivity has been discussed (Page et al. 2023).
  Example: CACNA2D4 of Homo sapiens (Q8IZS9) [Mammals]
  Protein: CACNA2D4 (Q7Z3S7) - Voltage-dependent calcium channel subunit alpha-2/delta-4 - Homo sapiens (Human) - Membrane / Single-pass type I membrane protein
  OMIM: 608171, 610478
  PMIDs: 12181424, 17974005, 16541075, 15489334, 17033974
  Pfam: PF02743, PF00092, PF08399